A KEGG ortholog group

Functional classification:
KEGG Orthology (KO) > Not Included in Pathway or Brite > Unclassified: genetic information processing > Viral proteins

The ortholog described above: Mimiviridae glycosyltransferase
KEGG ortholog K26716
